AKIP1 (A kinase (PRKA) interacting protein 1)
Signalling relations curated in SPIKE. Organism: Homo sapiens.

Interacts with: MAPK13 (Y2H) [PMID 18624398]; PRKACA (Y2H) [PMID 15630084, 17145710]